MNXR181686: aldehyde dehydrogenase [NAD(P)+]

Reaction: NADH (MNXM10) + eicosanoate (MNXM2976) = neoabietadienal (MNXM165010) + NAD(+) (MNXM8) + H2O (WATER)
Not balanced or not checked.
EC numbers: 1.2.1.5 (aldehyde dehydrogenase [NAD(P)(+)])

The same reaction in each source database:
- ModelSEED rxn36368 (aldehyde dehydrogenase [NAD(P)+]; ALDEHYDE-DEHYDROGENASE-NADORNOP+-RXN.c.metaexp.ARACHIDIC_ACID_CPD-8711_NAD_NADH; ALDH; aldehyde:NAD(P)+ oxidoreductase): H2O + NAD + 8 H+ + neoabietadienal = NADH + Arachidic acid
